# 1-(5-O-Phospho-beta-D-ribofuranosyl)-5-(sulfanylcarbonyl)pyridin-1-ium-3-carbonyl adenylate + [Protein]-L-cysteine <=> AMP + [Protein]-S-[1-(5-O-phosphono-beta-D-ribofuranosyl)-5-(sulfanylcarbonyl)pyridin-1-ium-3-carbonyl]-L-cysteine
KEGG reaction R12064

[Equation]
1-(5-O-Phospho-beta-D-ribofuranosyl)-5-(sulfanylcarbonyl)pyridin-1-ium-3-carbonyl adenylate + [Protein]-L-cysteine <=> AMP + [Protein]-S-[1-(5-O-phosphono-beta-D-ribofuranosyl)-5-(sulfanylcarbonyl)pyridin-1-ium-3-carbonyl]-L-cysteine

[Compounds]
AMP (C00020, C10H14N5O7P)
[Protein]-L-cysteine (C02743, C4H6N2O2SR2)
1-(5-O-Phospho-beta-D-ribofuranosyl)-5-(sulfanylcarbonyl)pyridin-1-ium-3-carbonyl adenylate (C21879, C22H27N6O16P2S)
[Protein]-S-[1-(5-O-phosphono-beta-D-ribofuranosyl)-5-(sulfanylcarbonyl)pyridin-1-ium-3-carbonyl]-L-cysteine (C21881, C16H19N3O11PS2R2)

[Substrate-product pairs]
[Protein]-L-cysteine / [Protein]-S-[1-(5-O-phosphono-beta-D-ribofuranosyl)-5-(sulfanylcarbonyl)pyridin-1-ium-3-carbonyl]-L-cysteine (RC00004)
AMP / 1-(5-O-Phospho-beta-D-ribofuranosyl)-5-(sulfanylcarbonyl)pyridin-1-ium-3-carbonyl adenylate (RC00070)

[Enzymes]
intrinsic cysteine-dependent pyridinium-3,5-bisthiocarboxylic acid mononucleotide synthase (EC 4.4.1.37)

[Orthologs]
cysteine-dependent pyridinium-3,5-bisthiocarboxylic acid mononucleotide synthase (larE, K06864)

[Comment]
the second step of three-step reaction (see R12066, R12053+R12064+R12065)
